Organism: Homo sapiens
Source: CORUM
Cell line: HeLa cells
Purification: affinity chromatography technology; mass spectrometry studies of complexes
Reference: PMID 15082718

Subunits (4):
- FANCF (FA complementation group F): Fanconi anemia group F protein
- FANCA (FA complementation group A): Fanconi anemia group A protein
- FANCG (FA complementation group G): Fanconi anemia group G protein
- FANCC (FA complementation group C): Fanconi anemia group C protein

Complex: FA complex (Fanconi anemia complex), cytoplasmic
FA core complex is not simply one complex; it is actually composed of at least four distinct complexes, depending upon its subcellular localization. Purification also allows us to isolate a phosphorylated form of FANCA, which is DNA-damage inducible (PMID: 15082718).
Functions: cytoplasm; DNA damage response; protein ubiquitination
Disease: FA complex is involved in Fanconi anemia (FA) disease (PMID:15082718).
